TBC1D1 (Homo sapiens): relations recorded in Comparative Toxicogenomics Database
Gene-to-gene relations here were derived automatically, often by joining two papers through a shared chemical. They need not mean that one gene acts on the other.

TBC1D1 catalyses a step that precedes the step catalysed by GLS [PMID 18931681, 31040181]; PRKAA1 [PMID 18931681, 31040181].
TBC1D1 changes the state of ALB [PMID 9470966, 12044178, 18931681, 25451573]; CASP3 [PMID 18931681, 24451382]; CCL2 [PMID 18931681, 32613381]; CXCL5 [PMID 18931681, 32613381]; IL6 [PMID 18931681, 25815690, 29031535, 30625377, 32905826, 37142143 and 1 more]; PPARA [PMID 10403814, 18931681]; PTK2 [PMID 17194744, 18931681, 22700542, 32730863, 34979142]; SIRT1 [PMID 18931681, 24451382]; TGFB1 [PMID 18931681, 30625377, 37271273]; TNF [PMID 18931681, 25815690, 30625377, 32905826, 37271273]; XBP1 [PMID 18931681, 32369900].
TBC1D1 has its expression controlled by NOG [PMID 27188386].
TBC1D1 is affected by 17beta-estradiol [PMID 19619570]; 17beta-hydroxy-5alpha-androstan-3-one [PMID 29581250]; 2,3,7,8-tetrachlorodibenzodioxine [PMID 11489354, 19619570, 19933214, 34747641]; FR900359 [PMID 37730182]; N(alpha)-methyl-L-tryptophan [PMID 31054353]; acrolein [PMID 32699268]; acrylamide [PMID 32763439]; aflatoxin B1 [PMID 27153756]; all-trans-retinoic acid [PMID 23830798, 33167477]; alpha-pinene [PMID 32699268]; aristolochic acid A [PMID 33212167]; benzo[a]pyrene [PMID 20064835, 26238291, 27901495]; benzo[a]pyrene diol epoxide I [PMID 26238291]; bisphenol A [PMID 29275510, 31601247]; calcitriol [PMID 21592394]; cobalt dichloride [PMID 19320972, 24386269]; curcumin [PMID 17198877]; dorsomorphin [PMID 27188386]; formaldehyde [PMID 23649840]; fulvestrant [PMID 31601247]; hydralazine [PMID 17183730]; isotretinoin [PMID 20436886]; methylmercury chloride [PMID 28001369]; nickel atom [PMID 24768652, 25583101]; ozone [PMID 32699268, 35430440].
TBC1D1 is affected by progesterone [PMID 18037150]; sunitinib [PMID 31533062]; testosterone [PMID 21592394]; trichostatin A [PMID 24935251]; valproic acid [PMID 17183730, 17292431, 23179753, 24383497, 25979313, 26272509 and 2 more]; volatile organic compound [PMID 32699268].